Possible Homo sapiens genes, matched automatically to the figure's text: PTCH1, SMO, SUFU

Caption: Left panel: With the absence of HH ligand, PTCH1 inhibits SMO activity. GLI activity is phosphorylated, converting GLI full- length (GLIFL) to repressor form (GLIR). GLIR translocates into the nucleus, which binds to HH target gene promoters and suppresses their expression. Right panel: The activation of the signaling occurs when HH ligands bind to PTCH, HH relieves the inhibition of PTCH to activate the signal transduction. SMO transmits a signal to the cytoplasm in a phosphorylation cascade leading translocation of GLI activator (GLIA) to the nucleus and binding to the target gene promoters and activates the transcription of the target genes.
Paper: The Role of Hedgehog Pathway in Female Cancers. Natalia Garcia, et al. J Cancer Sci Clin Ther. ;4(4):487-498. PMC7654982, F1
Pathway figure: Hedgehog Pathway in Female Cancers
